Curated chemical-gene interactions, Comparative Toxicogenomics Database
Organism: Danio rerio

Effects on cell and tissue processes:
- [nonylphenol affects reactive oxygen species metabolic process] which results in increased abundance of the compound, in Liver (PMID 34843692)
- [butylparaben results in increased superoxide anion generation] which results in increased abundance of the compound, in Insulin-Secreting Cells (PMID 37632306)
- morin inhibits the reaction [[butylparaben results in increased superoxide anion generation] which results in increased abundance of the compound], in Insulin-Secreting Cells (PMID 37632306)
- [nonylphenol affects superoxide anion generation] which results in increased abundance of the compound, in Liver (PMID 34843692)
- [Alloxan affects superoxide metabolic process] which results in increased abundance of the compound, in Insulin-Secreting Cells, Intracellular Space (PMID 36089001)
- glimepiride inhibits the reaction [[Alloxan affects superoxide metabolic process] which results in increased abundance of the compound], in Insulin-Secreting Cells, Intracellular Space (PMID 36089001)
- nimbin analog inhibits the reaction [[Alloxan affects superoxide metabolic process] which results in increased abundance of the compound], in Insulin-Secreting Cells, Intracellular Space (PMID 36089001)

Compound: Superoxides (MeSH D013481)
